Relations of Homo sapiens SNX29P1 in Comparative Toxicogenomics Database, through Pathway Commons

SNX29P1 is affected by aflatoxin B1 [PMID 30157460]; benzo[a]pyrene [PMID 26238291]; benzo[a]pyrene diol epoxide I [PMID 26238291]; bisphenol A [PMID 29275510].